Formation of lateral plate mesoderm

Organism: Homo sapiens
Source: Reactome R-HSA-9758920; GO: lateral mesoderm formation (GO:0048370)

Parent pathway: Gastrulation

Subsets of mesoderm that have different developmental fates are produced along the primitive streak from posterior to anterior (reviewed in Arnold and Robertson 2009, Ferretti and Hadjantonakis 2019, Prummel et al. 2020, Zhai et al. 2021). In mice these subsets are (from posterior to anterior): extraembryonic mesoderm; lateral mesoderm that will form heart, limbs, and blood; presomitic mesoderm that will form somites; axial mesoderm that will form the notochord; and, finally, definitive endoderm. In humans and other primates, extraembryonic mesoderm appears to form from the hypoblast prior to gastrulation so lateral plate mesoderm is the first type of mesoderm to form at the primitive streak.
In the lateral plate mesoderm, a self-reinforcing transcription loop is initiated by Hedgehog signaling from the adjacent primitive endoderm (inferred from mouse homologs in Astorga and Carlsson 2007, Becker et al. 1997). Hedgehog proteins SHH and IHH activate expression of FOXF1, a marker of the lateral plate mesoderm following its induction (inferred from mouse homologs in Rojas et al. 2005, Astorga and Carlsson 2007). BMP4 may also activate FOXH1 in the primitive streak and lateral plate mesoderm (inferred from Xenopus homologs in Tseng et al. 2004). FOXF1 activates expression of BMP4 and BMP4 together with FOXF1 activate GATA4 (inferred from mouse homologs in Rojas et al. 2005).. BMP4 maintains the expression of FOXF1. GATA4 maintains its own expression and the expression of BMP4. FOXF1 and GATA4 then activate expression of downstream genes that further differentiate the lateral plate mesoderm. In zebrafish, the combined activity of Eomesodermin, FoxH1, and Mixl1, together with Smad proteins induces lateral plate mesoderm and this mechanism may be shared across chordates (Prummel et al. 2019).
Evidence (PubMed): 31476530, 15987774, 32561665, 15229177, 9242425, 19129791, 34417090, 31451684, 17881493

Steps in order:

(1) Expression of FOXF1 in lateral plate mesoderm
The FOXF1 gene is transcribed to yield mRNA and the mRNA is translated to yield FOXF1 protein. FOXF1 is a forkhead family transcription factor expressed in extraembryonic mesoderm and lateral plate mesoderm (inferred from the mouse homolog). Hedgehog proteins SHH and IHH produced in the primitive endoderm (hypoblast) activate expression of FOXF1 in the lateral plate mesoderm (inferred from mouse homologs). Hedgehog activation of FOXF1 in the lateral plate mesoderm requires Smoothened (SMO) and may occur via GLI factors that bind to the enhancer of FOXF1 (inferred from mouse homologs). BMP4 activates expression of FoxF1 in animal caps of Xenopus (Tseng et al. 2004) but this has not been shown in lateral plate mesoderm of mouse or human. In zebrafish, foxf1 is not expressed in the lateral plate mesoderm and was possibly substituted for by foxh1.
Inputs: FOXF1 gene
Outputs: FOXF1
Compartment: nucleoplasm
Activated by: SHH(34-?) [extracellular region] | IHH [extracellular region]
Evidence (PubMed): 15229177, 31451684
Followed by: step 4, step 5, step 2

(2) Expression of GATA4 in lateral plate mesoderm
The GATA4 gene is transcribed to yield mRNA and the mRNA is transcribed to yield GATA4 protein. FOXF1 binds enhancers of the GATA4 gene and activates transcription of GATA4 (inferred from mouse homologs). BMP4 is also required to activate GATA4 in the embryo (inferred from mouse homologs). BMP4 activates FOXF1 and may act on GATA4 via FOXF1.
Inputs: GATA4 gene
Outputs: GATA4
Compartment: nucleoplasm
Activated by: FOXF1:GATA4 gene (active unit: FOXF1) | BMP4 dimer [extracellular region]
Where:
  FOXF1:GATA4 gene = complex of GATA4 gene, FOXF1
  BMP4 dimer = complex of 2 BMP4
Followed by: step 3

(3) GATA4 binds the BMP4 gene
GATA4 binds the promoter of the BMP4 gene and maintains transcription of BMP4 after FOXF1 has initiated transcription of BMP4 (inferred from mouse homologs).
Inputs: BMP4 gene + GATA4
Outputs: GATA4:BMP4 gene
Compartment: nucleoplasm
Where:
  GATA4:BMP4 gene = complex of BMP4 gene, GATA4

(4) Expression of BMP4 in lateral plate mesoderm
The BMP4 gene is transcribed to yield mRNA and the mRNA is translated to yield BMP4 protein. In lateral plate mesoderm, expression of BMP4 is activated by FOXF1 (inferred from mouse homologs) and then maintained by GATA4, which binds the BMP4 promoter and is also a target of FOXF1 (inferred from mouse homologs).
Inputs: BMP4 gene [nucleoplasm]
Outputs: BMP4 [extracellular region]
Activated by: GATA4:BMP4 gene [nucleoplasm] (active unit: GATA4) | FOXF1 [nucleoplasm]
Leads on, in another pathway, to: NOG binds BMP4 (in Formation of paraxial mesoderm)

(5) FOXF1 binds the GATA4 gene
FOXF1 binds distal enhancers of the GATA4 gene (inferred from the mouse homologs).
Inputs: GATA4 gene + FOXF1
Outputs: FOXF1:GATA4 gene
Compartment: nucleoplasm

Genes (5): BMP4, FOXF1, GATA4, IHH, SHH